Events in order:
1. Molecular initiating event: Deposition of Energy [molecular level]
2. Key event: Increase, DNA strand breaks [molecular level]
3. Key event: Inadequate DNA repair [cellular level]
4. Key event: Increase, Mutations [molecular level]
5. Key event: Increase, Chromosomal aberrations [cellular level]
6. Key event: Increase, Cell Proliferation [cellular level]
7. Adverse outcome: Increase, lung cancer [organ level]

Causal links:
- Deposition of Energy -> Increase, DNA strand breaks (adjacent, evidence high, quantitative understanding high)
- Increase, DNA strand breaks -> Inadequate DNA repair (adjacent, evidence moderate, quantitative understanding moderate)
- Inadequate DNA repair -> Increase, Mutations (adjacent, evidence moderate, quantitative understanding moderate)
- Inadequate DNA repair -> Increase, Chromosomal aberrations (adjacent, evidence high, quantitative understanding low)
- Increase, Mutations -> Increase, Cell Proliferation (adjacent, evidence high, quantitative understanding low)
- Increase, Chromosomal aberrations -> Increase, Cell Proliferation (adjacent, evidence moderate, quantitative understanding low)
- Increase, Cell Proliferation -> Increase, lung cancer (adjacent, evidence high, quantitative understanding low)
- Deposition of Energy -> Increase, Mutations (non-adjacent, evidence high, quantitative understanding high)
- Deposition of Energy -> Increase, Chromosomal aberrations (non-adjacent, evidence high, quantitative understanding high)
- Deposition of Energy -> Increase, lung cancer (non-adjacent, evidence moderate, quantitative understanding moderate)
- Increase, DNA strand breaks -> Increase, Mutations (non-adjacent, evidence high, quantitative understanding low)
- Increase, DNA strand breaks -> Increase, Chromosomal aberrations (non-adjacent, evidence high, quantitative understanding low)
- Increase, Mutations -> Increase, lung cancer (non-adjacent, evidence high, quantitative understanding low)
- Increase, Chromosomal aberrations -> Increase, lung cancer (non-adjacent, evidence moderate, quantitative understanding moderate)

Prototypical stressors: Ionizing Radiation

Taxa (evidence): human (high), rat (high), mouse (high)
Life stages: All life stages (high)
Sex: Unspecific (high)

Name: Deposition of energy leading to lung cancer
Adverse outcome pathway 272, AOP-Wiki
OECD status: WPHA/WNT Endorsed

Abstract:
Despite its widespread recognition in chemical toxicology, the adverse outcome pathway (AOP) framework has not been fully explored in the radiation field to guide relevant research and subsequent risk assessment. Development of a radiation relevant AOP is described here using a case example of lung cancer. Lung cancer is a major public health problem world-wide, causing the deaths of an estimated 1.5 million people annually; it imposes a major health-care burden. Numerous environmental factors are known contributors including both chemical (e.g., asbestos, air pollution and arsenic) and radiation stressors (e.g., radon gas). Radon gas is the second leading cause of lung cancer in North America. Evidence suggests that environmental and indoor radon exposure constitutes a significant public health problem. The mechanism of lung cancer development from exposure to radon gas is unclear. Data suggest that cytogenetic damage from radon decay progeny may be an important contributor. This AOP defines a path to cancer using key events related to DNA damage response and repair. The molecular initiating event (MIE) which represents the first chemical interaction with the cell is identified as the deposition of ionizing energy. Energy deposited onto a cell can lead to multiple ionization events to targets such as DNA. This energy will break DNA double strands (KE1) and initiate double strand break (DSB) repair machinery. In higher eukaryotes, this occurs through non-homologous end joining (NHEJ) which is a quick and efficient, but error-prone process (KE2). If DSBs occur in regions of the DNA transcribing critical genes, then mutations (KE3) generated through faulty repair may alter the function of these genes or may cause chromosomal aberrations (KE4), resulting in genomic instability. These events will alter the functions of many gene products and impact cellular pathways such as cell growth, cell cycling, and apoptosis. With these alterations, cell proliferation (KE5) will be promoted by escaping the regulatory control and form hyperplasia in lung epithelial cells, leading eventually to lung cancer (AO) induction and metastasis . The overall weight of evidence for this AOP is strong. The uncertainties and inconsistencies surrounding this AOP are centred on dose-response relationships associated with dose, dose-rates and radiation quality. The proposed AOP will act as a case example to motivate more researchers in the radiation field to use the AOP framework to effectively exchange knowledge and identify research gaps in the area of low dose risk assessment.

Background:
According to the World Cancer Research Fund, lung cancer is a disease that poses a significant healthcare burden world-wide. (https://www.wcrf.org/dietandcancer/cancer-trends/worldwide-cancer-data (https://www.wcrf.org/dietandcancer/cancer-trends/worldwide-cancer-data)). It is the most commonly diagnosed cancer with the highest incidence of occurrence on a global scale (excluding non-melanoma skin cancers). It is a multi-faceted disease exhibiting various genetic lesions and involving the accumulation of multiple molecular abnormalities over time. It is responsible for 1.5 million deaths annually. There is convincing evidence to show that smoking is an important risk modulating factor to lung cancer development. This risk is increased by age at which one starts, the total number of years and number of cigarettes smoked/day. Studies highlight smoking leads to the largest (relative) increases for small cell carcinoma and squamous cell carcinoma and (Sobue et al., 1999 and Janssen-Heijnen et al., 2001). Other risk factors include lack of physical activity, genetic mutations, dietary factors, asbestos, air pollution (de Groot et al., 2012). Although the link between smoking and lung cancer has been well-established, environmental and indoor radiation exposure are also significant contributors. Risk assessment measures for defining acceptable exposure levels of radiation exposure still remain uncertain; including the scientific research to support the justifications. This is partially due to the assumption of a non-threshold and linear model at low doses with no consideration that cellular/tissue effects of low dose radiation exposure remain poorly understood.
Efforts were focused on developing a simple, unidirectional AOP to lung cancer using predominantly available data from radiation studies. Decades of research suggest that energy in the form of ionizing radiation can break DNA molecules. In vitro mutagenicity studies suggest that alterations in genes in the form of mutations, chromosomal aberrations and micronuclei formation may be important for cancer cell differentiation/proliferation and eventually neoplastic transformation (Harris, 1987). The MIE was selected to be “deposition of energy” as it is the initial measurable interaction at the macro-molecular level within an organism that can lead to a perturbation that initiates the AOP. The term accurately defines the initiating phenomena that manifest from any type of radiation insult (e.g., alpha- and beta-particles, photons, neutrons and heavy ions) and is distinguishable from chemical-based initiation events. Although the “deposition of energy” is itself a physical phenomenon (not biological) it is essential to describe the causal relationship between radiation insults and the stochastic onset of associated downstream biological damage. Historically, this relationship has been empirically observed and reported in the form of dose-response data. In addition, this MIE encapsulates the known varieties of radiation and their differing physical properties while still adhering to the stressor agnostic principles of the AOP framework.
This AOP has brought together molecular and cellular based research in the radiation realm and defined a modular, simplistic path towards lung cancer. It has used data–rich key events to a classic targeted response onto a cell that is applicable to multiple radiation stressors (e.g., X-rays, gamma rays, alpha particles, beta particles, heavy ions, neutrons) and well supported thorough empirical evidence. The proposed AOP is not the only route to lung cancer it is likely to be one linear path in a network of multiple pathways that may include other critical events. This hypothetical AOP will be networked to AOP-296, AOP-322, AOP-293, AOP-294 and AOP-303 forming a larger network of KEs related inflammation, apoptosis, and oxidative stress, providing a more complete path to lung cancer. This AOP is also a case example of how existing evidence from radiation stressors can stregthen empirical evidence surrounding key events that may be non-radiation specific and vice versa. By using a radiation centric molecular initiating event (MIE), networks can be developed for multiple adverse outcomes distinct to a radiation response. As different radiation stressors can trigger the MIE, the AOP will have wide applicability.
It is our goal, with the development of this AOP to motivate radiation researchers to use this framework for bringing together research data, exchanging knowledge, identifying priority areas and better co-ordinating research in the low-dose ionizing radiation field.

Evidence for chemical initiation (Deposition of Energy):
It is well documented that ionizing radiation( (eg. X-rays, gamma, photons, alpha, beta, neutrons, heavy ions) leads to energy deposition on the atoms and molecules of the substrate. Many studies, have demonstrated that the type of radiation and distance from source has an impact on the pattern of energy deposition (Alloni, et al. 2014). High linear energy transfer (LET) radiation has been associated with higher-energy deposits (Liamsuwan et al., 2014) that are more densely-packed and cause more complex effects within the particle track (Hada and Georgakilas, 2008; Okayasu, 2012ab; Lorat et al., 2015; Nikitaki et al., 2016) in comparison to low LET radiation. Parameters such as mean lineal energy, dose mean lineal energy, frequency mean specific energy and dose mean specific energy can impact track structure of the traversed energy into a medium (Friedland et al., 2017). The detection of energy deposition by ionizing radiation can be demonstrated with the use of fluorescent nuclear track detectors (FNTDs). FNTDs used in conjunction with fluorescent microscopy, are able to visualize radiation tracks produced by ionizing radiation (Niklas et al., 2013; Kodaira et al., 2015; Sawakuchi and Akselrod, 2016). In addition, these FNTD chips can quantify the LET of primary and secondary radiation tracks up to 0.47 keV/um (Sawakuchi and Akselrod, 2016). This co-visualization of the radiation tracks and the cell markers enable the mapping of the radiation trajectory to specific cellular compartments, and the identification of accrued damage (Niklas et al., 2013; Kodaira et al., 2015). There are no known chemical initiators or prototypes that can mimic the MIE.

Regulatory relevance (Increase, lung cancer):
At present the AOP framework is not readily used to support regulatory decision-making in radiation protection practices.The goal of developing this AOP is to bring attention to the framework as an effective means to organize knowledge and identify gaps associated with the mechanistic understanding of low dose radiation exposures. We have used lung cancer as the case example due to its relevance to both radiation and chemical risk assessment. This AOP will help build the concept of an “all hazards” approach to risk assessment, as it will be the first with a molecular initiating event that is specific to a radiation insult. This in turn could serve to identify networks that are critical to both radiation and chemical exposure scenarios and contribute to prioritizing co-exposures of relevance to risk assessment. By developing this AOP, we will support the necessary efforts highlighted by the international and national radiation protection agencies such as, the United Nations Scientific Committee on the Effects of Atomic Radiation, International Commission of Radiological Protection, International Dose Effect Alliance and the Electric Power Research Institute Radiation Program to consolidate and enhance the knowledge in understanding the mechanisms of low dose radiation exposures from the cellular to organelle levels within the system.

Overall assessment:
The present AOP compiles data in the most simplified, modular path to lung cancer from an MIE of deposition of energy. An estimated 1.5 million people worldwide die of lung cancer annually (https://www.wcrf.org) with smoking being the leading cause globally, followed by radon gas. Multiple other environmental factors (e.g., asbestos, air pollution and arsenic) in combination with smoking can increase risk (Hubaux et al., 2012). Indeed, studies show that the histological lung profile of smokers is very different from non-smokers exposed to high radon levels (Kreuzer et al., 2000). This is in part due to the complexity of the interaction of each stressor with macromolecules within the cell. Therefore, at the different levels of biological organization, it is important to distinguish the mechanisms between lung cancer from smoking and that of radon exposure. Furthermore, studies show that residential radon gas can contribute to lung cancer, however, there remains uncertainty in risk estimates due to the dosimetry of the exposures from the lower doses (Samet et al., 2000 and 2006). The cellular/tissue effects of low dose radiation exposure are still not well understood, and the traditional linear no-threshold model cannot be assumed to accurately estimate risk (Ruhm et al., 2016; Shore et al., 2018).
Following AOP conventions, KEs were chosen based on the well-accepted understanding of lung cancer from radiation exposures (e.g., radon gas). Essential key events were identified that are routinely measured by modern and conventional assays. Hallmarks of cancer (i.e., evasion, angiogenesis, etc.) are not included in the AOP, but these could be developed separately and networked in the future. This AOP is the first to use an MIE that is radiation-specific, therefore, this pathway is envisioned to be networked to other health outcomes initiated from radiation exposures. Pathways could be created in parallel including additional KEs leading to non-targeted effects (i.e., immune response/suppression and adaptive response) or non-cancer outcomes.
Although decades of radiobiological and epidemiological research exist in the radiation field, it was a difficult to identify the required elements of the Bradford-Hill criteria (e.g., essentiality, incidence-concordance). This AOP is best supported by evidence from biological plausibility given the DNA damage response and repair is a well-established and reviewed pathway. It was noted that studies typically analyzed endpoints at a single time-point, which challenged fully understanding the timeframe of KEs initiation. A few studies used a broad dose-range but did not detail quantitative trends. Additionally, there was limited evidence supporting essentiality, particularly for the latter half of the pathway. This was evident in the KERs of inadequate DNA repair to mutations/chromosomal aberrations (CAs) and mutations/CAs to cellular proliferation, while the non-adjacent KERs (e.g., energy deposition to CAs or energy deposition to mutations) generally were well-supported. Another area of challenge was KERs that were linked directly to the MIE. For these KERs there were often inconsistencies in findings due to varied exposure parameters related to doses, dose-rates and radiation quality. Radiation attributes can modulate cancer progression by influencing the type and amount of damage. This aspect can complicate the quantitative understanding of the AOP, although qualitatively the outcomes were observed to be similar. Furthermore, no single study measured all the KEs in this AOP. The lack of studies showing essentiality formed the principal knowledge gap of the AOP. Data supporting dose- and temporal-effects could also be improved across various KERs through more well-conducted animal studies. Uncertainty surrounding modulating factors such as lifestyle, health status and individual radiosensitivity also reduced the strength of the KERs. Additional KEs addressing these factors could be incorporated in parallel as research on these KEs improves.
An assessment of the weight of evidence supporting this AOP determined a strong biological plausibility and a moderate level of empirical evidence. Mathematical simulations and cell-based studies have predominantly provided evidence for dose- and temporal-response relationships. Various factors can influence the initiation of the KEs, including cell type, radiation quality and dose-rate. Therefore, the amount of energy deposited (MIE) that is required to drive the KEs in a pathway leading to cancer remains undefined. This is especially relevant for conflicting concepts of hormesis and hypersensitivity at low doses and low dose-rates. Additionally, because of the nature of the MIE, absolute values of DSBs that are required to surpass the capability of DNA repair mechanisms, resulting in inadequate DNA repair, and the downstream events leading to cancer, remain unknown. The occurrence of tumorigenesis requires more than one 1 hit to the DNA molecule (Loeb et al., 2003), however, there is a low probability that a single ionization event to the DNA molecule will result in the pathway leading to lung cancer. In contrast, at higher doses, cancer formation may not occur, as apoptosis may be induced in damaged cells. Further research involving the development of quantitative and predictive models can strengthen the understanding of the AOP.
The present AOP can be expanded to include KEs related to oxidative stress, signaling pathways and inflammatory mediators. The uncertainties, inconsistencies and knowledge gaps identified in the AOP can inform areas for future research. The AOP demonstrates the framework as a means to compile data, exchange knowledge, and identify priority areas for research in the ionizing radiation field. The current version of this AOP was developed by a team of researchers with backgrounds primarily in AOP development, carcinogenesis, radiobiology, radiation physics and biomolecular epidemiology. However, due to the importance of radiation epidemiology in the international radiological protection system and its underlying assumptions, it seems essential to strengthen the epidemiological aspects of this AOP, a specific area of future improvement. With increased development of radiation relevant AOPs, the AOP framework will have a larger part in supporting the system of radiological protection.

Domain of applicability:
This AOP is relevant to mammals (Eymin & Gazzeri, 2009; Barron et al., 2014; Kurgan et al., 2017). The pathway leading to the development of lung cancer often occurs during adulthood but may be applicable at earlier life stages (Liu et al., 2015) and is independent of sex. In humans, however, genetic abnormalities/mutations suggestive of lung cancer risk seem to be influenced by ethnicity (Lloyd et al., 2013), smoking history (Lim et al., 2009; Sanders & Albitar, 2010; Paik et al., 2012; Lloyd et al., 2013; Cortot et al., 2014; Minina et al., 2017, Cahoon et al., 2017), age (Lloyd et al., 2013), sex (Lim et al., 2009; Cortot et al., 2014) and genotype (Lim et al., 2009; Sanders & Albitar, 2010; Kim et al., 2012; Paik et al., 2012; Leng et al. 2013; Cortot et al., 2014; Minina et al., 2017). Evidence supporting this AOP comes primarily from studies using bacterial DNA (Sutherland et al., 2000; Jorge et al., 2012), human fibroblast cells (Rothkamm & Lo, 2003; Kuhne et al., 2005; Rydberg et al., 2005a), mice (Duan et al., 2008; Zhang & Jasin, 2011), hamsters (Bracalente et al., 2013; Lin et al., 2014), lung cancer cell lines (Sato, Melville B. Vaughan, et al. 2006; Kurgan et al., 2017; Tu et al., 2018), and tissue samples (both with and without lung cancer) Sun et al., 2016; Tu et al., 2018 Warth et al., 2014.

Essentiality of the key events:
Support for Essentiality of KEs | Defining Question | Strong | Moderate | Weak
Are downstream KEs and/or the AO prevented if an upstream KE is blocked? | Direct evidence from specifically designed experimental studies illustrating essentiality for at least one of the important KEs | Indirect evidence that sufficient modification of an expected modulating factor attenuates or augments a KE | No or contradictory experimental evidence of the essentiality of any of the KEs
MIE: Deposition of Energy | Evidence for Essentiality of KE: Strong This event is difficult to test for essentiality as deposition of energy is a physical stressor and cannot be blocked/decreased using chemicals. However, there are a number of antioxidant studies demonstrating that treatment with various antioxidants prior to irradiation decreases the number of radiation-induced DSBs (results summarized in a review by Kuefner et al. 2015; Smith et al. 2017).
KE1: Double-Strand Breaks, Increase | Evidence for Essentiality of KE: Weak A variety of different studies demonstrate that organisms with compromised DNA repair tend to have an increased incidence of DSBs. Inhibition studies have shown that addition of a DNA repair antagonist results in significant increases in DSBs at 6 and 12 hours post-irradiation (Dong et al. 2017). Similarly, knock-outs/knock-downs of DNA repair proteins also results in persisting DSBs post-irradiation (Rothkamm and Lo 2003; Bracalente et al. 2013; Mcmahon et al. 2016; Dong et al. 2017), with one DNA ligase IV-deficient human cell line showing DSBs 240 - 340 hours after radiation exposure (Mcmahon et al. 2016). Studies by Tatsumi-Miyajima et al., (1993) note the increased rate of supF mutation frequencies following the use of a restriction enzyme, Aval, which induces DSBs in different human fibroblast cell lines transfected with plasmids containing the Aval restriction site. Kurashige et al. (2017) have demonstrated a decrease in MN frequency following the reduction in DSBs by regulating NAC pre-treatment.
KE2: Inadequate DNA Repair, Increase | Evidence for Essentiality of KE: Strong There is extensive evidence to demonstrate the essentiality of inadequate repair to downstream events. Studies show that inhibiting DNA repair results in a lack of DNA repair foci post-irradiation (Paull et al. 2000), while cells deficient in ATM (involved in DNA repair) show increased levels of incorrectly rejoined DSBs (Lobrich et al. 2000; Bucher et al. 2021). Similarly, chromosomal aberrations were more frequent after inhibition of various proteins involved in DNA repair (Chernikova et al. 1999; Heterodimer et al. 2002; Wilhelm et al. 2014). Furthermore, when knock-out cell lines (i.e., knock-out of genes involved in DNA repair to increase the incidence of ‘inadequate’ repair) were examined for genomic abnormalities, increased incidence of chromosomal aberrations were clearly evident (Karanjawala et al. 1999; Cornforth and Bedford 1994; Patel et al. 1998; Simsek and Jasin 2010; Lin et al. 2014; Wilhelm et al. 2014; Mcmahon et al. 2016). Deficiencies in proteins involved in DNA repair also resulted in altered mutation frequencies relative to wild-type cases (Amundson and Chen 1996; Feldmann et al. 2000; Smith et al. 2003; Wessendorf et al. 2014; Perera et al. 2016). Mutation frequency increased following knocked-down BER-initiating glycosylases (OGG1, NEIL1, MYH, NTH1) in HEK293T human embryonic kidney cells transfected with plasmids that were either positive or negative for 8-oxodG (Suzuki et al., 2010). Moreover, G:C to T:A transversion frequency increased in all analyzed cells. Nallanthighal et al. (2017) demonstrated that inadequate DNA repair impacts MN induction in irradiated Ogg1-deficienct mice (compared to Oggff1+/+ mice).
KE3: Mutations, Increase | Evidence for Essentiality of KE: Strong Numerous studies show a strong correlation between inadequate DNA repair and mutation incidence, as altered mutation frequencies were evident when there were deficiencies in the proteins involved in DNA repair (Amundson and Chen 1996; Feldmann et al. 2000; Smith et al. 2003; Wessendorf et al. 2014; Perera et al. 2016). Mutations in several different genes, including tumour suppressor gene TP53, have also been shown to increase cell proliferation rates (Hundley et al. 1997; Lang et al. 2004; Ventura et al. 2007; Welcker and Clurman 2008; Duan et al. 2008; Geng et al. 2017; Li and Xiong 2017); mutant or absent TP53 has likewise been implicated in carcinogenesis (Iwakuma and Lozano 2007; Muller et al. 2011; Kim and Lozano 2018). In terms of lung cancer specifically, there are many different studies showing that mutations in TP53, KRAS, and EGFR are associated with lung carcinogenesis. The conceptual ‘removal’ or ‘blocking’ of these mutations using conditional knock out models, inducible mutation models, and treatment with various antagonizing and agonizing compounds has been observed to reverse or prevent lung tumourigenesis in vivo (Roth et al. 1996; Fisher et al. 2001; Ventura et al. 2007; Iwakuma and Lozano 2007; Jia et al. 2016; Luo et al. 2019, Krasinski 2012). The lung tumourigenesis process was also observed to be expedited by exposure of Gprc5a knock-out mice to a known pulmonary carcinogen; this resulted in more somatic mutations and an increased tumour burden in a much shorter time frame relative to unexposed mice (Fujimoto et al. 2017).
KE4: Chromosomal Aberrations, Increase | Evidence for Essentiality of KE: Weak Many studies using a model with inadequate DNA repair (in the form of knock-out cell lines and DNA repair inhibitor studies) demonstrated that chromosomal aberrations were significantly increased when DNA repair was inadequate (Karanjawala et al.; Patel et al. 1998; Deniz Simsek and Jasin 2010; Lin et al. 2014; Wilhelm et al. 2014; Mcmahon et al. 2016, Cornforth 1994). The presence of chromosomal aberrations, particularly gene fusions and translocations, has also been associated with high rates of cellular proliferation (Li et al. 2007; Soda et al. 2007; Guarnerio et al. 2016).There also is support for the essentiality of CAs in the induction of cancer. There were significant increases in CAs (micronuclei, nucleoplasmic bridges and nuclear buds) in peripheral blood lymphocyte cultures after addition of a known pulmonary carcinogen to the cells (Lloyd et al. 2013). Furthermore, introduction of the BCR/ABL translocation in mice resulted in chronic myelogenous leukemia; this was accomplished by lethally irradiating the mice and performing a bone marrow transplant with cells that contained a retrovirus carrying the BCR/ABL translocation (Pear et al. 1998). Furthermore, tumour-inducing A549 cells, which are deficient in TSCL1 due to a loss of heterozygosity at chromosome 11, can induce detectable tumours within 3 weeks of injection; transfection of these A549 cells with genes to correct the TSCL1 deficiency and subsequent injection into mice results in fewer and slower-growing tumours (Kuramochi et al. 2001).
KE5: Cell Proliferation, Increase | Evidence for Essentiality of KE: Strong Rates of cellular proliferation have been shown to be increased when there are mutations in key genes associated with cell cycle control, including tumour suppressor gene TP53 (Hundley et al. 1997; Lang et al. 2004; Ventura et al. 2007; Welcker and Clurman 2008; Duan et al. 2008; Geng et al. 2017; Li and Xiong 2017). Cells transformed with various oncogenic mutations that suppressed tumour suppressor genes and enhanced activity of proto-oncogenes also showed increased cellular proliferation rates in the form of higher tumour volumes (Sato et al. 2017). Addition of inhibitors that blocked the pro-proliferative signaling pathway associated with KRAS and EGFR in these oncogenically-transformed cells resulted in lower rates of cellular proliferation (Sato et al. 2017). Similarly, several specific chromosomal gene fusions and translocations have also been associated with increasing the rate of cellular proliferation (Li et al. 2007; Soda et al. 2007; Guarnerio et al. 2016). In cancer cells known to harbor the Philadelphia chromosome (a translocation heavily implicated in the pathogenesis of acute lymphoblastic leukemia), addition of an ERB inhibitor resulted in decreased cellular proliferation rates in the cancer cells (Irwin et al. 2013). In another experiment where human ovarian cancer cells were treated with estrogen, there was an increase in the levels of micronuclei and a corresponding increase in the proliferation rates; addition of an antagonist maintained micronuclei frequencies and cell proliferation rates at control cell levels (Stopper et al. 2003). Cellular proliferation rates were decreased using both in vitro and in vivo carcinogenic models exposed to anti-cancer compounds, which highlights the importance of high cellular proliferation for carcinogenesis (Kassie et al. 2008; Lv et al. 2012; Wanitchakool et al. 2012; Pal et al. 2013; Warin et al. 2014; Tu et al. 2018). Genetic manipulations of genes involved in proliferation also resulted in modified cellular proliferation rates (Lv et al. 2012; Sun et al. 2016).

Weight of evidence:
Support for Biological Plausibility of KERs | Defining Question | Strong | Moderate | Weak
Is there a mechanistic relationship between KEup and KEdown consistent with established biological knowledge? | Extensive understanding of the KER based on extensive previous documentation and broad acceptance; Established mechanistic basis | KER is plausible based on analogy to accepted biological relationships, but scientific understanding is not completely established | There is empirical support for statistical association between KEs, but the structural or functional relationship between them is not understood
Deposition of Energy (MIE) --> Double-Strand Breaks, Increase (KE1) | Evidence for Biological Plausibility of KER: Strong It is well established that ionizing radiation can cause various types of DNA damage including single-strand and double-strand breaks (DSBs) (reviewed in Lomax et al. 2013). In particular, there is evidence for the deposition of energy and a resulting increase in DSBs (Ward 1988; Terato and Ide 2005; Goodhead 2006; Hada and Georgakilas 2008; Asaithamby and Chen 2011; Okayasu 2012; Lomax et al. 2013; Moore et al. 2014; Desouky et al. 2015; Sage and Shikazono 2017; Chadwick 2017; Franken et al., 2012; Frankenberg et al., 1999; Rydberg et al., 2002; Belli et al., 2000). Structural damage from the deposited energy can induce chemical modifications in the form of breaks to the phosphodiester backbone of both strands of the DNA. (Joiner 2009). DSBs are also often formed by indirect interactions with radiation through water molecules. Energy deposited on water molecules by radiation results in the production of reactive oxygen species that can then damage the DNA (Ward 1988; Desouky et al. 2015; Maier et al. 2016).
Deposition of Energy (MIE) --> Mutations, Increase (KE3) | Evidence for Biological Plausibility of KER: Strong Many studies across a variety of different models provide evidence that deposition of energy by ionizing radiation results in increased mutation frequencies (Russell et al. 1957; Winegar et al. 1994; Gossen et al. 1995; Suzuki and Hei 1996; Albertini et al. 1997; Dubrova et al. 1998; Dubrova et al. 2000; Canova et al. 2002; Dubrova et al. 2002; Dubrova and Plumb 2002; Masumura et al. 2002; Somers et al. 2004; Burr et al. 2007; Ali et al. 2012; Adewoye et al. 2015; Wilson et al. 2015; Bolsunovsky et al. 2016; Mcmahon et al. 2016; Matuo et al. 2018; Nagashima et al. 2018; Wu et al., 1999; Hei et al., 1997; Nagasawa and Little, 1999; Barnhart and Cox, 1979; Thacker at al., 1982; Zhu et al., 1982; Metting et al., 1992; Schwartz et al., 1991; Chen et al., 1984). Radiation-specific mutational signatures have been identified in a variety of radiation-induced tumours (Sherborne et al. 2015; Behjati et al. 2016), and there is extensive evidence that radiation increases germline mutations in both mice (Dubrova et al. 1998; Dubrova et al. 2000; Dubrova et al. 2002; Somers et al. 2004; Barber et al. 2009; Ali et al. 2012; Adewoye et al. 2015; Wilson et al. 2015) and humans (Dubrova et al. 2002; Dubrova and Plumb 2002).
Deposition of Energy (MIE) --> Chromosomal Aberrations, Increase (KE4) | Evidence for Biological Plausibility of KER: Strong Extensive and diverse data from human, animal and in vitro-based studies show ionizing radiation induces a rich variety of chromosomal aberrations (Bauchinger et al. 1994; Schmid et al. 2002; Thomas et al. 2003; Maffei et al. 2004; Tucker et al. 2005a; Tucker et al. 2005b; George et al. 2009; Meenakshi and Mohankumar 2013; Santovito et al. 2013; Arlt et al. 2014; Balajee et al. 2014; Han et al. 2014; Vellingiri et al. 2014; Suto et al. 2015; Adewoye et al. 2015; Cheki et al. 2016; Mcmahon et al. 2016; Morishita et al. 2016; Qian et al. 2016; Basheerudeen et al. 2017; Meenakshi et al. 2017; Abe et al. 2018; Jang et al. 2019; Puig et al., 2016; Barquinero et al., 2004; Curwen et al., 2012; Testa et al., 2018; Franken et al., 2012; Cornforth et al., 2002; Loucas et al., 2013; Nagasawa et al., 1990a; Nagasawa et al., 1990b; Edwards et al., 1980; Themis et al., 2013; Schmid et al., 1996; Mestres et al., 2004; Bilbao et al., 1989; Mill et al., 1996; Brooks, 1975; Tawn and Thierens, 2009; Durante et al., 1992; Hamza and Mohankumar, 2009; Takatsuji and Sasaki, 1984; Moquet et al., 2001; Purrott et al., 1980; duFrain et al., 1979).The mechanism leading from deposition of energy to chromosomal aberrations has been described in several reviews (Smith et al. 2003; Christensen 2014; Sage and Shikazono 2017). Other evidence derives from studies examining the mechanism of copy number variant formation (Arlt et al. 2014) and induction of radiation-induced chromothripsis (Morishita et al. 2016).
Double-Strand Breaks, Increase (KE1) --> Inadequate DNA Repair, Increase (KE2) | Evidence for Biological Plausibility of KER: Strong It is well recognized that almost all types of DNA lesions will result in recruitment of repair enzymes and factors to the site of damage, and the pathway involved in the repair of DSBs has been well-documented in a number of reviews, many of which also discuss the error-prone nature of DNA repair (Van Gent et al. 2001; Hoeijmakers 2001a; Khanna and Jackson 2001; Lieber et al. 2003; San Filippo et al. 2008; Lieber et al. 2010; Polo and Jackson 2011; Schipler and Iliakis 2013; Vignard et al. 2013; Betermier et al. 2014; Mehta and Haber 2014; Moore et al. 2014; Rothkamm et al. 2015; Jeggo and Markus 2015; Chang et al. 2017; Lobrich and Jeggo 2017; Sage and Shikazono 2017) Error-prone repair processes are particularly important when DSBs are biologically induced and repaired during V(D)J recombination of developing lymphocytes(Jeggo et al. 1995; Malu et al. 2012) and during meiotic divisions to generate gametes (Murakami and Keeney 2008).
Inadequate DNA Repair, Increase (KE2) --> Mutations, Increase (KE3) | Evidence for Biological Plausibility of KER: Strong Decades of research have shown that DNA repair pathways are error prone and can cause mutations inherently (such as the error prone NHEJ) (Sishc and Davis 2017). This error-prone repair, however, may be due more to the structure of the DSB ends rather than the repair machinery; more complex breaks require more processing, increasing the likelihood that there will be errors in the DNA sequence upon completion of repair (Betermier et al. 2014; Waters et al. 2014). After being exposed to ionizing radiation, approximately 25 – 50% of double-strand breaks have been shown to be incorrectly repaired (Löbrich et al. 1998; Kuhne et al. 2000; Lobrich et al. 2000).
Inadequate DNA Repair, Increase (KE2) --> Chromosomal Aberrations, Increase (KE4) | Evidence for Biological Plausibility of KER: Strong DSBs are repaired by non-homologous end joining (NHEJ) and homologous recombination (HR). HR uses a template DNA strand to repair DNA damage, while the more error-prone NHEJ simply religates broken ends back together without the use of a template (van Gent et al. 2001; Hoeijmakers 2001; Jeggo and Markus 2015; Sishc and Davis 2017). Chromosomal aberrations may result if DNA repair is inadequate, meaning that the double-strand breaks are misrepaired or not repaired at all (Bignold, 2009; Danford, 2012; Schipler & Iliakis, 2013). A multitude of different types of chromosomal aberrations can occur, depending on the timing and type of erroneous repair. Examples of chromosomal aberrations include copy number variants, deletions, translocations, inversions, dicentric chromosomes, nucleoplasmic bridges, nuclear buds, micronuclei, centric rings, and acentric fragments. A multitude of publications are available that provide details on how these various chromosomal aberrations are formed in the context of inadequate repair (Ferguson and Alt 2001; Venkitaraman 2002; Povirk 2006; Weinstock et al. 2006; Denis Simsek and Jasin 2010; Lieber et al. 2010; Fenech and Natarajan 2011; Danford 2012; Schipler and Iliakis 2013; Mizukami et al. 2014; Russo et al. 2015; Leibowitz et al. 2015; Rode et al. 2016; Vodicka et al. 2018).
Mutations, Increase (KE3) --> Cell Proliferation, Increase (KE5) | Evidence for Biological Plausibility of KER: Strong It is clearly documented that when enough mutations accumulate in critical genes associated with cell cycling or proliferation, there is potential for uncontrollable cell proliferation to occur, which in some cases leads to carcinogenesis (Bertram 2001; Vogelstein and Kinzler 2004; Panov 2005, Lee and Muller 2010). In fact, one of the hallmarks of cancer is sustained proliferative signalling, and one of the enabling characteristics of this increased proliferation is genomic instability/mutations (Hanahan and Weinberg 2011). Thus mutations are particularly dangerous if they occur in proteins controlling the cell cycle checkpoint for entry into proliferation, such as RB and p53 (Lee and Muller 2010). Activating mutations in proto-oncogenes (Bertram 2001; Vogelstein and Kinzler 2004; Larsen and Minna 2011; Lee and Muller 2010) Lee and Muller 2010, inactivating mutations in tumour suppressor genes (Bertram 2001; Vogelstein and Kinzler 2004; Lee and Muller 2010; Fernandez-Antoran et al. 2019) and inactivating mutations in caretaker/stability genes (Vogelstein and Kinzler 2004; Hanahan and Weinberg 2011) are all associated with abnormal increases the rate of cellular proliferation.
Chromosomal Aberrations, Increase (KE4) --> Cell Proliferation, Increase (KE5) | Evidence for Biological Plausibility of KER: Strong Chromosomal aberrations are formed when there is inadequate DNA repair (Bignold 2009; Danford 2012; Schipler and Iliakis 2013) or errors during mitosis (Levine and Holland 2018). Chromosomal aberrations have been shown to increase cell proliferation when the aberrations result in the activation of proto-oncogenes (Bertram 2001; Vogelstein and Kinzler 2004), the inactivation of tumour suppressor genes (Bertram 2001; Vogelstein and Kinzler 2004),, or the modification of caretaker/stability genes (Vogelstein and Kinzler 2004). Reviews documenting the contribution of CAs to cellular proliferation and/or cancer development (which implies high rates of cellular proliferation) are available (Mes-Masson and Witte 1987; Bertram 2001; Vogelstein and Kinzler 2004; Ghazavi et al. 2015; Kang et al. 2016). The link between chromosomal instability (CIN), which describes the rate of chromosome gains and losses, and cancer development has also been reviewed (Thompson et al. 2017; Gronroos 2018; Targa and Rancati 2018; Lepage et al. 2019).
Cell Proliferation, Increase (KE5) --> Lung Cancer, Increase (AO) | Evidence for Biological Plausibility of KER: Strong The means by which dysregulation of cell proliferation promotes the transformation of normal to carcinogenic cells has been heavily reviewed (Pucci et al. 2000; Bertram 2001; Panov 2005; Eymin and Gazzeri 2009; Hanahan and Weinberg 2011; Larsen and Minna 2011). The cell cycle is essential in controlling cellular proliferation rates, and requires a series of checkpoints to be passed before the cell can fully commit to the process of cell division (Pucci et al. 2000; Bertram 2001; Eymin and Gazzeri 2009; Hanahan and Weinberg 2011). One of the most important checkpoints requires the proper functioning of p53, RB, CDK4 and CDK6. The tumour suppressor p53 plays a particularly important role in stopping the cell cycle when there is DNA damage, and for triggering apoptosis when damage is too severe to be repaired (Bertram 2001; Hanahan and Weinberg 2011; Larsen and Minna 2011). Telomeres also play a role in controlling cell proliferation; when the telomeres become too short to protect the coding DNA, the cell enters into a state of replicative senescence (Bertram 2001; Hanahan and Weinberg 2011). All of these processes play a role in controlling the rate of cellular proliferation within a cell. Cancer may occur when these processes became dysregulated such that cells begin to proliferate at excessively high rates. High rates of proliferation are in fact one of the strongest hallmarks of cancer (Hanahan and Weinberg 2011), and uncontrolled proliferation can be accomplished through sustained proliferative signalling through activation of proto-oncogenes (Bertram 2001; Vogelstein and Kinzler 2004; Eymin and Gazzeri 2009; Hanahan and Weinberg 2011; Larsen and Minna 2011), evading growth suppressors and resisting cell death through suppression of tumour suppressor genes (Bertram 2001; Vogelstein and Kinzler 2004; Eymin and Gazzeri 2009; Hanahan and Weinberg 2011; Larsen and Minna 2011), and overcoming replicative senescence through expression of the telomere-lengthening enzyme telomerase (Bertram 2001; Panov 2005; Hanahan and Weinberg 2011; Larsen and Minna 2011). In lung cancer specifically, commonly activated proto-oncogenes include EGFR, ERBB2, MYC, KRAS, MET, CCND1, CDK4 and BCL2, while commonly inactivated tumour suppressor genes are TP53, RB1, STK11, CDKN2A, FHIT, RASSF1A, and PTEN (Larsen and Minna 2011). Telomerase is also activated in nearly all small cell lung cancer (SCLC) cases, and in over three-quarters of non-small cell lung cancer (NSCLC) cases (Panov 2005; Larsen and Minna 2011).
Double-Strand Breaks, Increase (KE1) --> Mutations, Increase (KE3) | Evidence for Biological Plausibility of KER: Strong Mechanisms of DNA strand break repair have been extensively studied. It is accepted that non-homologous joining of broken ends can introduce deletions, insertions, or base substitution. In mamalian and yeast cells, both HR and NHEJ can lead to alteration in DNA sequence (Hicks & Haber, 2010; Butning & Nussenzweig, 2013; Byrne et al., 2014; Rodgers & McVey, 2016; Dwivedi & Haver, 2018).
Double-Strand Breaks, Increase (KE1) --> Chromosomal Aberrations, Increase (KE4) | Evidence for Biological Plausibility of KER: Strong DNA strand breaks must occur for chromosomal aberrations to occur. Studies have shown DSBs leading to irreversible damage. The links between DSBs and the role DSB repairs has in preventing chromosomal aberrations is widely discussed, with several reviews available: (van Gent et al., 2001; Ferguson & Alt, 2001; Hoeijmakers, 2001; Iliakis et al., 2004; Povirik, 2006; Weinstock et al., 2006; Natarajan & Palitti, 2008; Lieber et al., 2010; Mehta & Haber, 2014; Ceccaldi et al., 2016; Chang et al., 2017; Sishc & Davis, 2017; Brunet & Jasin, 2018).
Mutations, Increase (KE3) --> Lung Cancer, Increase (AO) | Evidence for Biological Plausibility of KER: Moderate There is strong biological plausibility for the relationship between mutations and lung cancer. Bioinformatics studies have identified unique mutation signature profiles associated with specific types of cancer, including lung adenocarcinoma, lung squamous cell carcinoma and lung small cell carcinoma (Alexandrov et al. 2013; Jia et al. 2014; George et al. 2015). Moreover, mutations/genome instability have been implicated as one of the ‘enabling characteristics’ underlying the hallmarks of cancer (Hanahan and Weinberg 2011). Mutations are thought to promote tumourigenesis by modifying the expression of tumour suppressor genes, proto-oncogenes, and caretaker/stability genes in such a way that promotes cell proliferation and/or suppresses apoptosis (Vogelstein and Kinzler 2004; Panov 2005; Sanders and Albitar 2010; Hanahan and Weinberg 2011; Larsen and Minna 2011). Commonly mutated genes in lung cancer include TP53, KRAS and EGFR. Mutations in these genes, along with known lung cancer driver mutations, are thought to promote tumourigenesis by stimulating pro-proliferation signalling pathways such as the PI3K-AKT-mTOR pathway and RAS-REF-MEK pathway (Varella-garcia 2009; Sanders and Albitar 2010; Larsen and Minna 2011McCubrey 2006).
Chromosomal Aberrations, Increase (KE4) --> Lung Cancer, Increase (AO) | Evidence for Biological Plausibility of KER: Moderate Chromosomal aberrations, encompassing chromosome-type aberrations, chromatid-type aberrations, micronuclei, and nucleoplasmic bridges, have all been found to be predictive of cancer risk in various human cohorts (Bonassi et al. 2000; Smerhovsky et al. 2002; Hagmar et al. 2004; Norppa et al. 2006; Boffetta et al. 2007; Bonassi et al. 2008; Lloyd et al. 2013; El-zein et al. 2014; Vodenkova et al. 2015; El-zein et al. 2017). Specific categories of CAs, including CNVs (Wrage et al. 2009; Shlien and Malkin 2009; Liu et al. 2013; Mukherjee et al. 2016; Zhang et al. 2016; Ohshima et al. 2017) and gene rearrangements (Bartova et al. 2000; Trask 2002; Sanders and Albitar 2010; Sasaki et al. 2010; Mao et al. 2011), have also been associated with cancer development. Chromosomal aberrations promote tumourigenesis through the alteration of pathways controlling cellular growth and apoptosis (Albertson et al. 2003; Sanders and Albitar 2010). The chromosomal aberration burden may be increased by factors such as aberrant centromeres, telomerase deficiencies paired with poor cell surveillance (Albertson et al. 2003), ionizing radiation (Hei et al. 1994; Weaver et al. 1997; Weaver et al. 2000), and the interplay between non-clonal and clonal CAs (Heng, Bremer, et al. 2006; Heng, Stevens, et al. 2006).
Deposition of Energy (MIE) --> Lung Cancer, Increase (AO) | Evidence for Biological Plausibility of KER: Strong The deposition of energy, particularly by radon gas, has been associated heavily with lung cancer (Axelson 1995; Jostes 1996; Beir 1999; Kendall and Smith 2002a; Al-Zoughool and Krewski 2009; Robertson et al. 2013). Deposition of energy that triggers lung carcinogenesis in particular is thought to enter the body through inhalation (Beir 1999; Kendall and Smith 2002b). The inhaled particles are thought to deposit on lung tissue and decay, producing ionizing radiation (Axelson 1995; Beir 1999; Kendall and Smith 2002b; Al-Zoughool and Krewski 2009) that can direct the cell towards carcinogenesis (Axelson 1995; Beir 1999; Robertson et al. 2013). The process of radiation-induced carcinogenesis often follows three steps: initiation, promotion and progression. Initiation refers to the interaction between the radiation and the cell, and results in irreversible genetic changes. Promotion occurs when non-carcinogenic promoter is added to the initiated cells such that it synergistically increases oncogenesis, often through receptor-mediated epigenetic changes. Progression occurs at the point when the cells convert from benign to malignant, and is associated with rapid growth and further accumulation of genomic aberrations (NRC 1990; Pitot 1993).
Support for Empirical Evidence of KERs | Defining Question | Strong | Moderate | Weak
Does empirical evidence support that a change in KEup leads to an appropriate change in KEdown? Does KEup occur at lower doses and earlier time points than KEdown and is the incidence of KEup > than that for KEdown? Inconsistencies? | Multiple studies showing dependent change in both events following exposure to a wide range of specific stressors (Extensive evidence for temporal, dose-response and incidence concordance); No or few critical data gaps or conflicting data | Demonstrated dependent change in both events following exposure to a small number of specific stressors; Some evidence inconsistent with expected pattern that can be explained by factors such as the experimental design, technical considerations, differences between laboratories, etc. | Limited or no studies reporting dependent change in both events following exposure to a specific stressor (i.e. endpoints never measured in the same study or not at all); And/or significant inconsistencies in empirical support across taxa and species that don’t align with expected pattern for hypothesized AOP
Deposition of Energy (MIE) --> Double-Strand Breaks, Increase (KE1) | Evidence for Empirical Support of KER: Strong Evidence exists for dose/incidence and temporal concordance between deposition of energy and the resultant formation of DNA double-strand breaks. With increasing ionizing radiation, there is an increase in the frequency of double-strand breaks (Aufderheide et al., 1987; Charlton et al. 1989; Sidjanin, 1993; Reddy et al., 1998; Frankenberg et al., 1999; Rogakou et al. 1999; Belli et al., 2000; Sutherland et al. 2000; Lara et al. 2001; Rydberg et al., 2002; Baumstark-Khan et al., 2003; Rothkamm and Lo 2003; Rogers et al., 2004; Kuhne et al. 2005; Sudprasert et al. 2006; Rube et al. 2008; Beels et al. 2009; Grudzenski et al. 2010; Liao et al., 2011; Franken et al., 2012; Bannik, 2013; Antonelli et al. 2015; Flegal et al., 2015; Markiewicz et al., 2015; Shelke and Das, 2015; Chadwick, 2017; Hamada, 2017; Allen et al., 2018; Cencer et al., 2018; Bains, 2019; Barnard, 2019; Ahmadi et al., 2021; Barnard, 2021). However, dose-rate and radiation quality play a crucial role in determining the degree of DNA damage. Temporally, DSBs have been evident at 3 - 30 minutes post-irradiation (Rogakou et al. 1999; Rothkamm and Lo 2003; Rube et al. 2008; Beels et al. 2009; Kuefner et al. 2009; Grudzenski et al. 2010; Antonelli et al. 2015; Cencer et al., 2018). A significant proportion of the DSBs are resolved within 5 hours of radiation (Kleiman, 1990; Sidjanin, 1993; Rogakou et al. 1999; Rube et al. 2008; Kuefner et al. 2009; Grudzenski et al. 2010; Bannik, 2013; Markiewicz et al., 2015; Shelke and Das 2015; Cencer et al., 2018), with a return to baseline levels by 24 hours in most cases (Aufderheide et al., 1987; Baumstark-Khan et al., 2003; Rothkamm and Lo 2003; Rube et al. 2008; Grudzenski et al. 2010; Bannik et al., 2013; Antonelli et al., 2015; Markiewicz et al., 2015; Russo et al., 2015; Dalke, 2018; Bains, 2019; Barnard, 2019; Ahmadi et al., 2021).
Deposition of Energy (MIE) --> Mutations, Increase (KE3) | Evidence for Empirical Support of KER: Strong Evidence exists for dose/incidence concordance between deposition of energy by ionizing radiation and a corresponding dose-dependent increase in mutation frequency (Suzuki and Hei 1996; Schmidt and Kiefer 1998; Kraemer et al. 2000; Canova et al. 2002; Bolsunovsky et al. 2016; Mcmahon et al. 2016; Matuo et al. 2018; Nagashima et al. 2018). The linear energy transfer of the radiation (Dubrova and Plumb 2002; Matuo et al. 2018), whether the radiation is chronic or acute (Russell 1958), the radiation type (Schmidt and Kiefer 1998; Masumura 2002), and the tissue being irradiated (Masumura 2002, Gossen 1995) all affect this dose-dependent increase. Temporally, it is well established that an increased incidence of mutations is reported after the deposition of energy by radiation (Winegar 1994, Gossen 1995, Albertini 1997, Dubrova 2002A, Matuo 2018, Canova 2002, Nagashima 2018, Masumura 2002, Russell 1958). Most of these studies, however, span over days and weeks, thus making it difficult to pinpoint exactly when mutations occur. Several studies report the manifestation of mutations within 2 - 3 days of irradiation (Winegar 1994, Masumura 2002, Gossen 1995), with an increased mutation frequency still elevated at 14 (Winegar 1994) and 21 days (Gossen 1995) after radiation exposure. At low doses (<1 Gy) the induction of mutations in cells has been observed for high-LET radiation such as alpha particles (Wu et al., 1999; Hei et al., 1997; Nagasawa and Little, 1999; Barnhart and Cox, 1979; Thacker at al., 1982; Zhu et al., 1982; Metting et al., 1992; Schwartz et al., 1991; Chen et al., 1984; Albertini et al., 1997).